Reaction class: C1x-C8x:*-*:C1y+C5x-C8x+C8y; C1y-C8x:N1y-*:C1x+C1z-C8x+C8y; C1z-C8y:C8y-*:C1x+C1y+C2x-C1b+C8x+C8x; C5x-C8y:*-*:C1x+C2x+O5x-C8x+C8x+O1a; C8y-C8x:C1z-*:C8x+C8y-C8x+C8y; N1y-N1b:C1y-*:C1x+C1x-C1b+C1b
KEGG reaction class RC03449 (atom-type changes at the reaction centre, the different atoms and the matched atoms)

## Substrate-product pairs
4'-O-Methylnorbelladine / (4aS,10bR)-Noroxomaritidine
4'-O-Methylnorbelladine / (4aR,10bS)-Noroxomaritidine

## Reactions
4'-O-Methylnorbelladine + [Reduced NADPH---hemoprotein reductase] + Oxygen <=> (4aS,10bR)-Noroxomaritidine + [Oxidized NADPH---hemoprotein reductase] + 2 H2O (R11482)
4'-O-Methylnorbelladine + [Reduced NADPH---hemoprotein reductase] + Oxygen <=> (4aR,10bS)-Noroxomaritidine + [Oxidized NADPH---hemoprotein reductase] + 2 H2O (R11483)

## Pathways
Isoquinoline alkaloid biosynthesis (rn00950)
Biosynthesis of secondary metabolites (rn01110)

## Orthologs
noroxomaritidine synthase [EC:1.14.19.50 1.14.19.-] (K21208)
